Organism: Homo sapiens
Type: enzyme
Location: Cell membrane; Multi-pass membrane protein
General function: Involved in G-protein coupled receptor protein signaling pathway
Specific function: This is one of the five types (D1 to D5) of receptors for dopamine. The activity of this receptor is mediated by G proteins which inhibit adenylyl cyclase
Domains: 7tm_1 (PF00001)

Associated metabolites
Olanzapine; Dopamine (PMID 17301410); Ziprasidone (PMID 17139284, 17016423); Cabergoline (PMID 18691132, 12388667); Ropinirole (PMID 11752352, 18691132); Thiethylperazine (PMID 17139284, 17016423); Remoxipride (PMID 9015795); Pramipexole (PMID 11752352, 18691132); Promazine 5-sulfoxide (PMID 17139284, 17016423); Lisuride (PMID 18691132); Apomorphine (PMID 15007532, 11752352, 18691132, 9497025, 17067298, 9871530, 17164075); Propiomazine (PMID 17139284, 17016423); Pergolide (PMID 18691132); Bromocriptine (PMID 18691132); L-Dopa (PMID 18549347, 11978145, 9633680); Aripiprazole (PMID 17848919); Paliperidone (PMID 7520908, 7531353); Methotrimeprazine (PMID 15701205); Rotigotine (PMID 18691132)

Gene Ontology
Component: cell part; membrane part; intrinsic to membrane; integral to membrane
Function: molecular transducer activity; signal transducer activity; receptor activity; transmembrane receptor activity; g-protein coupled receptor activity; g-protein coupled amine receptor activity; dopamine receptor activity
Process: signaling; signaling pathway; cell surface receptor linked signaling pathway; g-protein coupled receptor protein signaling pathway

References
PMID 16554811, PMID 12142540, PMID 1319557, PMID 1840645, PMID 8353495, PMID 8078498, PMID 1358063, PMID 7726213

Protein: D(4) dopamine receptor (gene DRD4, UniProt P21917, HMDBP02531, locus 11p15.5); also called D(2C) dopamine receptor, Dopamine D4 receptor